Cloning and Characterization of a Putative R2R3 MYB Transcriptional Repressor of the Rosmarinic Acid Biosynthetic Pathway from Salvia miltiorrhiza
Cloning and Characterization of a Putative R2R3 MYB Transcriptional Repressor of the Rosmarinic Acid Biosynthetic Pathway from Salvia miltiorrhiza . Shuncang Zhang, et al. PLoS One. 2013;8(9):e73259. PMC3769309, F1

Multiple enzymatic steps are represented by dotted lines. The ‘circle’ and ‘square’ are used to distinguish between the downstream pathway of RA and other branches of phenylpropanes metabolism. C3H, coumarate 3-hydroxylase; C4H, cinnamic acid 4-hydroxylase; 4CL, 4-coumaric acid CoA-ligase; COMT, caffeic acid O-methyltransferase; HPPR, 4-hydroxyphenylpyruvate reductase; PAL, phenylalanine ammonia-lyase; RAS, rosmarinic acid synthase; TAT, tyrosine aminotransferase.
